NDUFS2: innate immunity interactions
Curated in InnateDB. Organism: Homo sapiens.

- ADRB2 interacts with NDUFS2 (physical association). coimmunoprecipitation, epithelial cell, embryonic kidney cell line, PMID 23798571; affinity chromatography technology, PMID 23798571